Regulon: MSN2 regulon
Organism: Saccharomyces cerevisiae S288c
Source: YEASTRACT+ (part 2 of 3)
Targets: 3310 genes: 1975 with DNA binding evidence, 2290 with expression evidence, 955 with both
Sign: positive means that the factor raises the gene's expression
Systematic name: YMR037C
Product: stress-responsive transcriptional activator MSN2

RT-PCR - wt vs TF mutant (indirect evidence; Hong 2002, PMID 11821410). Strain S288c. Condition: double Δmsn2,3 mutant; post-diauxic shift. Genes positively regulated (1):
TSA2

Northern blot - wt vs TF mutant (indirect evidence; Monteiro 2002, PMID 11827753). Strain W303-1A. Condition: Cells grown in YP medium with 2% raffinose or 2% glycerol/ethanol. Genes positively regulated (1):
PRX1

2D electrophoresis (WT vs msn2DELTAmsn4DELTAyap1DELTA triple mutant) (indirect evidence; Hasan 2002, PMID 12100562). Strain YPH98. Condition: Oxidative stess; cells grown in YNB medium to exponential phase exposed to 0.5 mM H2O2 for 30 min. Genes positively regulated (18):
TKL2, TPS1, ARA1, GLK1, GRX1, CDC48, PST2, ALD5, HSP12, PNC1, CTT1, CPA2, UBA1, UGP1, TFS1, PGM2, OYE3, OLA1

lacZ - wt vs TF mutant (indirect evidence; Wong 2003, PMID 12614847). Strain S288c. Condition: Oxidative stress, Exponential-phase cells cultivated in SC medium supplemented with 0.5 mM H2O2. Genes positively regulated (1):
TSA2

lacZ - wt vs TF mutant (indirect evidence; Unnikrishnan 2003, PMID 12697770). Strain S288c. Condition: SD medium stationary phase. Genes positively regulated (1):
GSY1

Northern blot - wt vs TF mutant (indirect evidence; Aranda 2003, PMID 12794936). Strain S288c. Condition: Acetaldehyde stress; Exponential-phase cells cultivated for 1 h in YPD supplemented with 1 g/L acetaldehyde. Genes positively regulated (4):
ALD3, ALD2, ALD4, HSP26

Microarray analysis - wt vs TF mutant (indirect evidence; Schüller 2004, PMID 14617816). Strain W303 msn2 msn4. Condition: YPD medium, 30.C,cell were grown until an OD600 of 1-1.1 and then supplemented with 8mM potassium sorbate. Genes positively regulated (2):
YBR134W, TFS1

Northern blot - wt vs TF mutant (indirect evidence; Nevitt 2004, PMID 14680476). Strain S288c. Condition: Osmotic stress. Genes positively regulated (1):
CIN5

RT-PCR - wt vs TF mutant (indirect evidence; Geng 2004, PMID 14685262). Strain S288c. Condition: YEP + 0.05% destrose + 2% raffinose. Genes positively regulated (1):
SUC2

 (Seppä 2004, PMID 15049822). Strain S288c. Genes regulated, sign not stated (1):
HSP104

Northern blot - wt vs TF mutant (indirect evidence; Kandror 2004, PMID 15053871). Strain S288c. Condition: Cold stress; Cells cultivated for 24h at 0ºC in YP growth medium with galactose as carbon source. Genes positively regulated (3):
TPS1, TPS2, HSP104

Northern blot - wt vs TF mutant (indirect evidence; Kandror 2004, PMID 15053871). Strain S288c. Genes regulated, sign not stated (3):
HSP42, SSA4, HSP12

lacZ - wt vs TF mutant (indirect evidence; Enjalbert 2004, PMID 15221454). Strain S288c. Condition: diauxic shift. Genes positively regulated (1):
GSY2

Microarray analysis - wt vs TF mutant (indirect evidence; Cameroni 2004, PMID 15300954). Strain S288c. Genes regulated, sign not stated (4):
SOL4, IMP2, ERR1, CIT3

lacZ - wt vs TF mutant (indirect evidence; Monteiro 2004, PMID 15598536). Strain S288c. Condition: cells grown in synthetic glucose medium shifted to synthetic glycerol or ethanol medium (8h). Genes positively regulated (1):
PRX1

Microarray analysis - wt vs TF mutant (indirect evidence; Lenssen 2005, PMID 15601868). Strain PEY78. Condition: YPD medium; the cultures were grown until glucose was exhausted in the medium, and diauxic shift samples were harvested 30 min after glucose exhaustion. Genes positively regulated (25):
ATG42, SAF1, MDH3, ITR1, DSF1, FCY22, SHC1, PCP1, CLD1, STP2, YHR033W, FLO5, YIR043C, YJL225C, AVT3, MRS4, XYL2, MSL5, TFS1, NDI1, AIM33, ESBP6, ATH1, SSA3, IML2

Northern blot - wt vs TF mutant (indirect evidence; Yamamoto 2005, PMID 15647283). Strain S288c. Condition: YPD medium 39ºC (heat shock). Genes positively regulated (5):
CTT1, HXT5, PGM2, ALD3, PNS1

Northern blot - wt vs TF mutant (indirect evidence; Aguilera 2005, PMID 15773992). Strain W303-1A. Condition: Cells were grown until mid-exponential phase (OD600= 0.4-0.6) and then methylglyoxal was added to a final concentration of 4 mM. Genes positively regulated (3):
GPD1, GRE3, GLO1

Microarray analysis - wt vs TF mutant (indirect evidence; Lai 2005, PMID 15870279). Strain S288c. Condition: SSGal-TEA medium + anaerobiosis (0,04 generations). Genes negatively regulated (17):
SAF1, PEX5, PEX10, HLR1, ICL1, SAP4, ATE1, ECT1, RGI2, NAS2, AQR1, FUM1, PXA1, IDI1, SDD4, BI2, SEC17

Microarray analysis - wt vs TF mutant (indirect evidence; Lai 2005, PMID 15870279). Strain S288c. Condition: SSGal-TEA medium + anaerobiosis (2 generations). Genes positively regulated (26):
GGC1, MRPL1, ERG28, ALD5, YHB1, MAS2, PCL5, MSN4, SOF1, EMA19, NMA1, CSR1, MSN2, MME1, ERG2, TPS3, HPF1, MSC6, YPL247C, COX11, CQD1, ISM1, MET31, LSP1, MRX21,
ATP20

Microarray analysis - wt vs TF mutant (indirect evidence; Lai 2005, PMID 15870279). Strain S288c. Condition: SSGal-TEA medium. Genes negatively regulated (5):
YGR067C, RAD53, ISU1, HOS3, ALD6

Microarray analysis - wt vs TF mutant (indirect evidence; Lai 2005, PMID 15870279). Strain S288c. Condition: SSGal-TEA medium. Genes positively regulated (5):
PDC1, ATF1, GYP5, DBP1, IRC15

lacZ - wt vs TF mutant (indirect evidence; Gatti 2005, PMID 15922872). Strain S288c. Condition: acidic shock. Genes positively regulated (1):
RGD1

RT-PCR - wt vs TF mutant (indirect evidence; Bourges 2005, PMID 15967791). Strain S288c. Condition: Myxothiazol - Cells were cultivated in YPGal for 7 h and 50 min. Acetoin or acetaldehyde were added at concentrations of 10 mM, and the cells were incubated for 10 min. 8 M myxothiazol was then added, and the cells were incubated for another 10 min. Genes positively regulated (1):
CTT1

Northern blot - wt vs TF mutant (indirect evidence; Barreto 2006, PMID 16936141). Strain W303-1A. Condition: Cells were grown in YPD medium until a concentration of 1.5E07 cells per mL then 0.2 mM 1-chloro-2,4-dinitrobenzene (CDNB) was added and samples obtained after 30 min. Genes positively regulated (1):
GTO1

Northern blot - wt vs TF mutant (indirect evidence; Barreto 2006, PMID 16936141). Strain W303-1A. Condition: Cells were grown in YPD medium until a concentration of 1.5E07 cells per mL then 2.5 mM diamide was added and samples obtained after 30 min. Genes positively regulated (2):
GTO1, ECM4

Northern blot - wt vs TF mutant (indirect evidence; Barreto 2006, PMID 16936141). Strain W303-1A. Condition: Cells were grown in YPD medium until a concentration of 1.5E07 cells per mL then 2.5 mM diamide was added and samples obtained after 60 min. Genes positively regulated (2):
GTO1, ECM4

Northern blot - wt vs TF mutant (indirect evidence; Barreto 2006, PMID 16936141). Strain W303-1A. Condition: Cells were grown in SC medium until a concentration of 1.5E07 cells per mL then 5 microg/mL CdCl2 was added and samples obtained after 30 min. Genes positively regulated (1):
ECM4

Northern blot - wt vs TF mutant (indirect evidence; Barreto 2006, PMID 16936141). Strain W303-1A. Condition: Cells were grown in SC medium until a concentration of 1.5E07 cells per mL then 5 microg/mL CdCl2 was added and samples obtained after 60 min. Genes positively regulated (1):
ECM4

Northern blot - wt vs TF mutant (indirect evidence; Barreto 2006, PMID 16936141). Strain W303-1A. Condition: Cells were grown in YPD medium until a concentration of 1.5E07 cells per mL then 1 mM t-BOOH was added and samples obtained after 30 min. Genes positively regulated (2):
ECM4, GTO3

Northern blot - wt vs TF mutant (indirect evidence; Barreto 2006, PMID 16936141). Strain W303-1A. Condition: Cells were grown in YPD medium until a concentration of 1.5E07 cells per mL then 1 mM t-BOOH was added and samples obtained after 60 min. Genes positively regulated (1):
GTO3

Enzyme activity - wt vs TF mutant (indirect evidence; Kupchak 2007, PMID 17553578). Strain S288c. Condition: diauxic shift in iron-replete medium. Genes positively regulated (1):
FET3

RT-PCR - wt vs TF mutant (indirect evidence; Yamamoto 2007, PMID 17586717). Strain S288c. Condition: Diamide. Genes positively regulated (1):
CTT1

Western blot - wt vs TF mutant (indirect evidence; Schüller 2007, PMID 17881724). Strain S288c. Condition: 50 ug/mL lysoPC. Genes positively regulated (1):
PDR15

lacZ - wt vs TF mutant (indirect evidence; Medvedik 2007, PMID 17914901). Strain S288c. Condition: YPD medium; mid-log phase. Genes positively regulated (1):
PNC1

RT-PCR - wt vs TF mutant (indirect evidence; Bandhakavi 2008, PMID 18270585). Strain n/a. Condition: wt versus TF mutant YPD media 25.C mid exp cells. Genes negatively regulated (2):
GSY1, GSY2

Northern blot - wt vs TF mutant (indirect evidence; Melamed 2008, PMID 18495938). Strain S288c. Condition: Exponential-phase cells cultivated in SC growth medium (2% glucose as carbon source). Genes positively regulated (1):
GPD1

Northern blot - wt vs TF mutant (indirect evidence; Melamed 2008, PMID 18495938). Strain S288c. Condition: Osmotic stress; Exponential phase cells cultivated in YPD growth medium supplemented with1 M NaCl. Genes positively regulated (3):
HSP12, BTN2, MBF1

Northern blot - wt vs TF mutant (indirect evidence; Izquierdo 2008, PMID 18503006). Strain W303-1A. Condition: YEPD medium + 0.2 M CaCl2, 0.6 M NaCl, or 1 mM t-BOOH. Genes positively regulated (1):
GRX6

Northern blot - wt vs TF mutant (indirect evidence; Izquierdo 2008, PMID 18503006). Strain W303-1A. Condition: YEPD medium + 0.6 M NaCl, or 1 mM t-BOOH. Genes positively regulated (1):
GRX7

lacZ - wt vs TF mutant (indirect evidence; Kupchak 2008, PMID 18625204). Strain BY4742. Condition: Low Iron Medium (LIM). Genes positively regulated (1):
ZRT1

lacZ - wt vs TF mutant (indirect evidence; Kupchak 2008, PMID 18625204). Strain BY4742. Condition: Low Zinc Medium (LZM). Genes positively regulated (1):
FET3

lacZ - wt vs TF mutant (indirect evidence; Tyler 2008, PMID 18625206). Strain S288c. Condition: CSM medium. Genes positively regulated (1):
ZRT1

lacZ - wt vs TF mutant (indirect evidence; Price 2008, PMID 18625211). Strain S288c. Condition: CSM medium. Genes positively regulated (1):
FET3

lacZ - wt vs TF mutant (indirect evidence; Kerzerho 2008, PMID 18625212). Strain S288c. Condition: CSM medium w/o Zn2+. Genes positively regulated (1):
FET3

RT-PCR - wt vs TF mutant (indirect evidence; Berry 2008, PMID 18753408). Strain BY4741. Condition: YPD+0.7 M NaCl 45min. Genes positively regulated (6):
TPS2, SDH6, NNR2, ATG33, ICY1, DDR2

RT-PCR - wt vs TF mutant (indirect evidence; Berry 2008, PMID 18753408). Strain BY4741. Condition: YPD e 30-37.C heat shock 15min. Genes positively regulated (2):
TPS2, DDR2

Microarray analysis - wt vs TF mutant (indirect evidence; Berry 2008, PMID 18753408). Strain BY4741. Condition: YPD e 30-37.C heat shock 15min. Genes positively regulated (1):
STE2

Microarray analysis - wt vs TF mutant (indirect evidence; Capaldi 2008, PMID 18931682). Strain S288c. Condition: YPD medium containing 0,8M glucose (glucose "osmotic" stress). Genes negatively regulated (2):
HXT2, SFG1

Microarray analysis - wt vs TF mutant (indirect evidence; Kelley 2009, PMID 19503593). Strain BY4741. Condition: YPD 30.C 0.1 mM H2O2. Genes positively regulated (26):
VVS1, PST2, TSA2, IZH1, GRX2, HSP31, FRD1, HXK1, OLE1, PCP1, SOD2, RNR3, IRC24, GSH1, NNR2, MRS4, CCP1, ECM4, AHP1, HUG1, YMR090W, GRE2, ALD4, HSP82, PRX1,
HSP26

lacZ - wt vs TF mutant (indirect evidence; Takatsume 2010, PMID 20121702). Strain S288c. Condition: YPD + CaCl2. Genes positively regulated (1):
GPX1

Enzyme activity - wt vs TF mutant (indirect evidence; Takatsume 2010, PMID 20121702). Strain S288c. Condition: YPD + CaCl2. Genes negatively regulated (1):
GLO1

lacZ - wt vs TF mutant (indirect evidence; Wawrzycka 2010, PMID 20846144). Strain S288c. Condition: SD medium +CdCl2. Genes negatively regulated (1):
VMR1

RT-PCR - wt vs TF mutant (indirect evidence; Watanabe 2011, PMID 21131516). Strain S288c. Condition: Sake mash on day 5. Genes positively regulated (12):
TKL2, TPS1, TPS2, SSA4, HSP12, CTT1, SOD2, HSP104, GSY2, ALD3, ALD2, SSA3

Northern blot - wt vs TF mutant (indirect evidence; Kim 2011, PMID 21556919). Strain S288c. Condition: YPD+10%ethanol, 30 min. Genes negatively regulated (3):
HSP12, CTT1, MSN4

Microarray analysis - wt vs TF mutant (indirect evidence; Casado 2011, PMID 21749328). Strain S288c. Condition: 10 min shift to pH=8. Genes negatively regulated (12):
SUL1, GAL3, DEG1, MSP1, VHT1, BTN2, PEX21, YHL041W, YIL012W, BOP2, YNL276C, GAL1

Microarray analysis - wt vs TF mutant (indirect evidence; Casado 2011, PMID 21749328). Strain S288c. Condition: 30 min shift to pH=8. Genes positively regulated (19):
GLC3, GSY1, SAM35, YIR016W, RPS22A, OPI3, VBA5, PAU18, RCE1, YNL034W, IMA2, RPL25, YOL075C, RIB2, RPS10A, PYK2, SUE1, FUI1, HSP26

GFP - wt vs TF mutant (indirect evidence; Sadeh 2011, PMID 21757539). Strain S288c. Condition: SC medium; mid-log phase. Genes positively regulated (1):
HSP12

Western blot - wt vs TF mutant (indirect evidence; Flom 2012, PMID 22461145). Strain S288c. Condition: YPD medium; mid-log phase. Genes positively regulated (1):
HBT1

Northern blot - wt vs TF mutant (indirect evidence; Cardona 2012, PMID 22610976). Strain S288c. Condition: pos diauxic phase. Genes positively regulated (1):
SPI1

Western blot - wt vs TF mutant (indirect evidence; Ohdate 2012, PMID 22659048). Strain S288c. Condition: YPOT medium (1% yeast extract, 2% peptone, 0.2% oleic acid, and 0.2% Tween 40). Genes positively regulated (1):
GPX1

Microarray analysis - wt vs TF mutant (indirect evidence; Weiner 2012, PMID 22912562). Strain S288c. Condition: YPD medium; mid-log phase. Genes positively regulated (1):
GTO3

RT-PCR - wt vs TF mutant (indirect evidence; Bontron 2013, PMID 23273919). Strain S288c. Condition: Rapamycin treatment. Genes positively regulated (1):
RTN2

Northern blot - wt vs TF mutant (indirect evidence; Martínez-Montañés 2013, PMID 23435728). Strain S288c. Condition: 0,4M NaCl. Genes positively regulated (4):
RTN2, SPS100, YHR140W, GRE1

Northern blot - wt vs TF mutant (indirect evidence; Zhang 2013, PMID 23697803). Strain S288c. Condition: Rapamycin and/or MG132 induced transcription of SSA3. Genes positively regulated (1):
SSA3

Northern blot - wt vs TF mutant (indirect evidence; Zhang 2013, PMID 23697803). Strain S288c. Condition: Rapamycin and/or MG132 induced transcription of HSP26. Genes positively regulated (1):
HSP26

Microarray analysis - wt vs TF mutant (indirect evidence; Hansen 2013, PMID 24189399). Strain S288c. Condition: 1-NM-PP1. Genes positively regulated (23):
YBR116C, TKL2, HBT1, FMP45, RTN2, CPP3, FMP16, HSP31, SPI1, HXK1, NQM1, SOL4, GND2, YMR090W, ALD3, SIP18, YNL194C, PHM7, DDR2, GCY1, DCS2, UIP4, GDB1

Western blot - wt vs TF mutant (indirect evidence; Sarkar 2014, PMID 24968058). Strain S288c. Condition: 200 ng/mL rapamycin. Genes positively regulated (1):
HSP26

RT-PCR - wt vs TF mutant (indirect evidence; Cahyani 2015, PMID 25421713). Strain S288c. Condition: exponential. Genes negatively regulated (1):
RPA135

RT-PCR - wt vs TF mutant (indirect evidence; Yi 2015, PMID 26188548). Strain S288c. Condition: Phosphate depleted medium. Genes positively regulated (1):
UGP1

GFP - wt vs TF mutant (indirect evidence; Gutin 2015, PMID 26446933). Strain S288c. Condition: Log phase. Genes positively regulated (1):
HSP12

RT-PCR - wt vs TF mutant (indirect evidence; Lin 2015, PMID 26466562). Strain S288c. Condition: oxidative stress. Genes positively regulated (1):
GSY1

RT-PCR - wt vs TF mutant (indirect evidence; Umekawa 2016, PMID 26947009). Strain S288c. Condition: Rapamycin treatment. Genes positively regulated (1):
AMS1

GFP - wt vs TF mutant (indirect evidence; Yan 2016, PMID 27010670). Strain S288c. Condition: Heat-shock. Genes positively regulated (1):
PFK26

RT-PCR - wt vs TF mutant (indirect evidence; Cho 2017, PMID 28330760). Strain BY4741. Condition: 1 mM H2O2. Genes positively regulated (2):
HSP12, CTT1

RT-PCR - wt vs TF mutant (indirect evidence; Cho 2017, PMID 28330760). Strain BY4741. Condition: 2% lactic acid. Genes positively regulated (2):
HSP12, CTT1

RT-PCR - wt vs TF mutant (indirect evidence; Cho 2017, PMID 28330760). Strain BY4741. Condition: 2% glucose. Genes positively regulated (2):
HSP12, CTT1

RT-PCR - wt vs TF mutant (indirect evidence; Rajvanshi 2017, PMID 28924051). Strain BY4741. Condition: 2% or 6% glucose, stationary phase. Genes positively regulated (5):
POX1, POT1, FOX2, ECI1, SPS19

lacZ - wt vs TF mutant (indirect evidence; Yamaguchi 2018, PMID 29215176). Strain BY4741. Condition: complete synthetic medium lacking uracil at 30.C. Genes positively regulated (1):
AUR1

Northern blot - wt vs TF mutant (indirect evidence; Nakazawa 2018, PMID 29607878). Strain MCY3605. Condition: H2O2 stress. Genes positively regulated (1):
CTT1

Northern blot - wt vs TF mutant (indirect evidence; Nakazawa 2018, PMID 29607878). Strain Shirakami kodama yeast (S. cerevisiae) IB1306 MATalpha ho. Condition: Cells grown in supplemented synthetic medium (SD, 0.67% yeast nitrogen base without amino acids, 2% glucose, and a supplement with amino acids). Genes positively regulated (1):
CTT1

Northern blot - wt vs TF mutant (indirect evidence; Nakazawa 2018, PMID 29607878). Strain Shirakami kodama yeast (S. cerevisiae) IB1306 MATalpha ho. Condition: Cells grown in supplemented synthetic medium (SD, 0.67% yeast nitrogen base without amino acids, 2% glucose, and a supplement with amino acids) treated with 0.3 mM H2O2 for 30 min at 30 .C (oxidative stress). Genes positively regulated (1):
CTT1

Northern blot - wt vs TF mutant (indirect evidence; Nakazawa 2018, PMID 29607878). Strain MCY3605. Condition: synthetic medium containing uracil with  0.3 mM H2O2 for 30 min. Genes positively regulated (1):
CTT1

lacZ - wt vs TF mutant (indirect evidence; Chang 2018, PMID 29982432). Strain BY4741. Condition: complete synthetic medium lacking uracil at 30.C. Genes negatively regulated (1):
YCT1

lacZ - wt vs TF mutant (indirect evidence; Chang 2018, PMID 29982432). Strain BY4741. Condition: YPD+ 100 microM cadmium for 2 h. Genes negatively regulated (1):
YCT1

RT-PCR - wt vs TF mutant (indirect evidence; Vamvakas 2019, PMID 30507007). Strain W303-1A. Condition: complete synthetic medium at 30.C,  6% v/v alcohol, aerobic growth. Genes regulated, sign not stated (4):
HXK1, ELO1, ALD4, TDH1

RT-PCR - wt vs. TF double mutant (indirect evidence; Yu 2019, PMID 31309140). Strain YWD2000. Condition: YPD medium. Genes positively regulated (4):
NQM1, ADH2, YGP1, YRO2

Western blot - wt vs TF overexpression (indirect evidence; Mat Nanyan 2020, PMID 31640922). Strain BY4741. Condition: SD liquid medium, grown until exponential growth phase at 30C. Genes positively regulated (1):
GNP1

RT-PCR - wt vs TF overexpression (indirect evidence; Mukai 2019, PMID 31646149). Strain BY4741. Condition: YPD medium, stationary phase. Genes positively regulated (1):
PUT1

BETA-galactosidase activity WT vs. TF double mutant + plasmid with promoter sequence (indirect evidence; Bai 2020, PMID 32804965). Strain BY4741. Condition: YNB (-ura) + 0.7M NaCl (1 hour after exposure). Genes positively regulated (3):
HSP12, RTC3, DAK1

BETA-galactosidase activity WT vs. TF quadruple mutant + plasmid with promoter sequence (indirect evidence; Bai 2020, PMID 32804965). Strain SP1. Condition: YNB (-ura) + 0.7M NaCl (1 hour after exposure). Genes positively regulated (3):
HSP12, RTC3, DAK1

BETA-galactosidase activity WT vs. TF triple mutant + plasmid with promoter sequence (indirect evidence; Bai 2020, PMID 32804965). Strain BY4741. Condition: YNB (-ura) + 0.7M NaCl (1 hour after exposure). Genes positively regulated (3):
HSP12, RTC3, DAK1

RT-PCR - wt vs. TF double mutant (indirect evidence; Bai 2020, PMID 32804965). Strain BY4741. Condition: YPD + 0,7M NaCl (1 hour after exposure). Genes positively regulated (4):
HSP12, RTC3, DAK1, ALD3

RT-PCR - wt vs. TF quadruple mutant (indirect evidence; Bai 2020, PMID 32804965). Strain SP1. Condition: YPD + 0,7M NaCl (1 hour after exposure). Genes positively regulated (1):
HSP12

RT-PCR - wt vs. TF quadruple mutant (indirect evidence; Bai 2020, PMID 32804965). Strain BY4741. Condition: YPD + 0,7M NaCl (1 hour after exposure). Genes positively regulated (3):
RTC3, DAK1, ALD3

RT-PCR - wt vs. TF triple mutant (indirect evidence; Bai 2020, PMID 32804965). Strain SP1. Condition: YPD + 0,7M NaCl (1 hour after exposure). Genes positively regulated (1):
RTC3

RT-PCR - wt vs. TF triple mutant (indirect evidence; Bai 2020, PMID 32804965). Strain BY4741. Condition: YPD + 0,7M NaCl (1 hour after exposure). Genes positively regulated (1):
DAK1

RT-PCR - wt vs. TF double mutant (indirect evidence; Bai 2020, PMID 32804965). Strain BY4741. Condition: YNB (-ura) + 0.7M NaCl (1 hour after exposure). Genes positively regulated (1):
ALD3

RT-PCR - wt vs. TF quadruple mutant (indirect evidence; Bai 2020, PMID 32804965). Strain SP1. Condition: YNB (-ura) + 0.7M NaCl (1 hour after exposure). Genes positively regulated (1):
ALD3

RT-PCR - wt vs TF mutant and western blot (indirect evidence; Walden 2020, PMID 33253187). Strain BY4741. Condition: YPD medium. Genes positively regulated (1):
GSY2

RT-PCR - wt vs TF mutant (indirect evidence; PMID 33402426). Strain BY4741. Condition: YPD medium. Genes positively regulated (1):
PNC1

RT-PCR - wt vs TF mutant (indirect evidence; Laidlaw 2021, PMID 33443082). Strain BY4742. Condition: YPD medium. Genes positively regulated (2):
YAP1802, YAP1801

Western blot - wt vs TF overexpression (indirect evidence; Mizuno 2021, PMID 34099851). Strain W303. Condition: synthetic defined media. Genes positively regulated (1):
ATG39

RT-PCR - wt vs TF mutant (indirect evidence; Mizuno 2021, PMID 34099851). Strain W303. Condition: treated with 3 microg/ml tunicamycin. Genes positively regulated (1):
ATG39

RT-PCR - wt vs TF overexpression (indirect evidence; Mizuno 2021, PMID 34099851). Strain W303. Condition: synthetic defined media. Genes positively regulated (1):
ATG39

RT-PCR - wt vs TF mutant and Western blot - WT vs TF Mutant (indirect evidence; Mizuno 2021, PMID 34099851). Strain W303. Condition: Nitrogen starvation. Genes positively regulated (1):
ATG39

RT-PCR - wt vs TF mutant and Western blot - WT vs TF Mutant (indirect evidence; Mizuno 2021, PMID 34099851). Strain W303. Condition: 6 mM dithiothreitol (DTT). Genes positively regulated (1):
ATG39

Western blot - wt vs TF mutant (indirect evidence; Mizuno 2021, PMID 34099851). Strain W303. Condition: treated with 3 microg/ml tunicamycin (TM) for 18 h. Genes positively regulated (1):
SEC63

flow cytometry - GFP fluorescence (indirect evidence; Delago 2021, PMID 34603220). Strain W303. Condition: exposed to different QSMs for 45 min (quorum-sensing molecule), Selective Complete medium (SC, -His). Genes positively regulated (1):
HSP12

mCitrine reporter - wt vs TF light activation (indirect evidence; PMID 37087734). Strain S288C . Condition: LFM medium + light. Genes positively regulated (9):
TKL2, RTN2, HSP12, HXK1, CTT1, ALD3, SIP18, DDR2, DCS2

RT-PCR - wt vs TF double mutant (indirect evidence; PMID 37479699). Strain BY4741. Condition: YPD 20% glucose medium (fermentation stationary phase). Genes positively regulated (3):
HSP12, CTT1, UGP1

RT-PCR - wt vs TF double mutant (indirect evidence; PMID 37615577). Strain YPH45 . Condition: YP Glycerol medium. Genes positively regulated (4):
TPS1, ATG20, ATG39, TSL1

RT-PCR - wt vs TF double mutant (indirect evidence; PMID 37940488). Strain BY4741. Condition: WHITE GRAPE medium stationary phase. Genes positively regulated (1):
SHY1

Western blot - wt vs TF double mutant (indirect evidence; PMID 38588806). Strain BY4741. Condition: SC medium. Genes positively regulated (1):
PNC1

Beta-gal - wt vs TFBS promoter mutant (indirect evidence; PMID 40816512). Strain BY4743. Condition: YPD medium. Genes positively regulated (1):
CMK2

Beta-gal - wt vs TFBS promoter mutant (indirect evidence; PMID 40816512). Strain BY4743. Condition: YPD medium + 0.2M CaCl2 (calcium stress). Genes positively regulated (1):
CMK2

Beta-gal - wt vs TF mutant (indirect evidence; PMID 40816512). Strain BY4743. Condition: YPD medium + 0.2M CaCl2 (calcium stress). Genes positively regulated (1):
CMK2

Northern blot - wt vs TF overexpression (indirect evidence; Martínez-Pastor 1996, PMID 8641288). Strain S288c. Condition: S medium. Genes positively regulated (3):
LEU2, CTT1, HSP26

lacZ - wt vs TF mutant (indirect evidence; Martínez-Pastor 1996, PMID 8641288). Strain S288c. Condition: 7% ethanol 20min. Genes positively regulated (2):
HSP12, DDR2

Northern blot - wt vs TF overexpression (indirect evidence; Schmitt 1996, PMID 8650168). Strain S288c. Condition: Methylmethane sulfonate stress. Genes positively regulated (4):
TPS2, HSP12, CTT1, DDR2

lacZ - wt vs TF mutant (indirect evidence; Parrou 1997, PMID 9202465). Strain S288c. Condition: 37ºC. Genes positively regulated (2):
TPS1, GSY2

CAT - wt vs TF mutant (indirect evidence; Inoue 1998, PMID 9446611). Strain S288c. Condition: 0,4M NaCl. Genes positively regulated (1):
GLO1

Proteomics - wt vs TF mutant (indirect evidence; Boy-Marcotte 1998, PMID 9495741). Strain W303. Condition: YNB medium. Genes positively regulated (12):
TKL2, TPS1, ARA1, GLK1, GPP2, SSA4, HXK1, SOD2, HSP104, PGM2, GDH3, SSA3

Northern blot - wt vs TF mutant (indirect evidence; Smith 1998, PMID 9649426). Strain S288c. Condition: SC medium; mid-log phase. Genes positively regulated (3):
GLC3, HSP12, YAK1

Northern blot - wt vs TF mutant (indirect evidence; Treger 1998, PMID 9756934). Strain JT659. Condition: Heat-shock treatment. Genes positively regulated (3):
HSP12, DDR2, HSP26

Microarray analysis - wt vs TF mutant (indirect evidence; Rep 2000, PMID 10722658). Strain S288c. Condition: YPD + 0,5M NaCl. Genes positively regulated (46):
TKL2, TPS1, ARA1, GLK1, GRX1, HBT1, FMP45, TPS2, TSA2, SPG3, EMI2, HSP31, CYC7, PHM8, RGI1, SPI1, BEM2, STF2, CTT1, YGR130C, SOL4, AIM17, SPS100, OM45, NNR2,
MCR1, UGP1, POM33, TFS1, GSY2, MSC1, DAK1, CYB2, GLO1, YMR090W, ALD3, ALD2, PAI3, SIP18, YGP1, PHM7, DDR2, GRE1, BDH2, PRX1, HSP26

Proteomics - wt vs TF mutant (indirect evidence; Hasan 2002, PMID 12100562). Strain YPH98. Condition: Oxidative stess; cells grown in YNB medium to exponential phase exposed to 0.5 mM H2O2 for 30 min. Genes positively regulated (37):
TKL2, TPS1, ARA1, ARO4, GLK1, GRX1, CDC48, PST2, HSP42, HSP78, TSA2, GPP2, ALD5, HSP12, PNC1, PIL1, CTT1, PUP2, PRE3, CPA2, UBA1, SBA1, UGP1, CCP1, HSP104,
AHP1, TFS1, HSP60, TSA1, PGM2, DDR48, PRE5, GOR1, OYE3, PEP4, LSP1, OLA1

Microarray analysis - wt vs TF mutant (indirect evidence; Cameroni 2004, PMID 15300954). Strain S288c. Condition: diauxic shift. Genes positively regulated (39):
VVS1, TRX3, DLD1, MDH3, NTH1, COX20, GLO2, PIB1, VPS73, PDX1, GPI1, POT1, BCY1, IRC24, GTT1, OPI3, SOD1, ATP7, GPT2, COX17, TMA10, GLO1, GAD1, ZWF1, MSK1,
COX5A, IDH1, HXT17, IMA2, CRS5, FUM1, HSP82, TPK2, YAT1, PKC1, SSA3, UGA2, MRX18, IMP21

Microarray analysis - wt vs TF mutant (indirect evidence; Lai 2005, PMID 15870279). Strain S288c. Condition: SSGal-TEA medium + anaerobiosis (0,19 generations). Genes negatively regulated (94):
FES1, YMC2, ICS2, BSD2, CIT2, FEN2, CPR4, YCR102C, SNF3, PAR32, GLT1, COX9, ILT1, ALT2, MRX16, CTA1, CAB1, DLD3, YEL023C, YAT2, PHM8, BUR6, YER186C, ADH4, ZRT1,
CUP2, YGL114W, GSC2, LST7, SNG1, NOP19, INM1, SMF2, LRP1, PEX28, MPC2, IMD2, QDR2, PRM5, CAB2, SYG1, HXT8, SNA3, UTR1, BAT2, GPM1, HOT13, NUP100, TOA2, NUP120,
RQT4, YKR075C, SHH4, IDP2, THI7, BOP2, CDA1, CTR3, YLR460C, PLB1, HXT2, YMR013W-A, FMS1, ARG80, YMR084W, YMR114C, SCS7, PRM1, MLS1, NCE103, HHT2, ATO2, ALG12, PEX11, RUP1,
DCI1, MCT1, SNC2, YOR389W, ATG5, SPP1, BEM3, YDC1, VMA13, PIN3, TPO3, SGE1, KTD1, ACH1, RCR1, QDR3, ZTA1, FMP23, LYS20

Microarray analysis - wt vs TF mutant (indirect evidence; Lai 2005, PMID 15870279). Strain S288c. Condition: SSGal-TEA medium + anaerobiosis (0,19 generations). Genes positively regulated (197):
CBP6, MRPL36, TPS1, MRPS9, MBA1, MRPS5, MRPL27, MAL32, PRD1, KCC4, SLM5, IMG1, IMG2, HO, YDL124W, DUN1, ERP3, MCD1, RSM10, MSS116, MRPL7, MHR1, OMS1, MRPL35, MRPS28,
BCS1, COI1, CYM1, RSM28, SLF1, HSP31, DSF1, AFG1, RML2, MXR1, RSM18, PIC2, PET117, RNR1, AIM10, AIM11, COX15, OXA1, FMP10, RPL22B, RPN12, MTO1, MRF1, MNP1, LEU1,
STF2, DPC29, ACB1, UFD1, TOM20, MRP13, SHY1, PHB1, CCM1, MRPS35, TIM13, MRPL9, SOL4, COQ6, MAL12, SBP1, ECM29, ECM12, GRE3, COX23, MRPL6, MTG2, FMC1, CDC6, ATP12,
TPK1, PAM16, PTK2, RSM26, MIA40, RSM22, MCR1, OCT1, RAD27, APE1, YKR005C, MRPL20, MHT1, COX17, MLO50, CDC45, MAS1, YLR177W, MSS51, CQD2, GSY2, DCS1, GUF1, MRPL15, SPH1,
NAM2, INA1, MRPL4, TSL1, ALO1, DAK1, AIM32, AMD1, RCF1, YML6, ERV25, AIM34, PLB2, MRPL3, CTF18, YMR090W, AIM36, MRPS8, ALD3, SPT21, MRPS17, MRPL24, YMR196W, CIK1, TOM40,
